# F8
Organism: Homo sapiens
Protein name: Coagulation factor VIII

Ligands in cell-cell communication lists:
1. F2 (Prothrombin): listed by NicheNet v2
2. PROC (Vitamin K-dependent protein C): listed by NicheNet v2
3. PROS1 (Vitamin K-dependent protein S): listed by NicheNet v2
4. VWF (von Willebrand factor): listed by NicheNet v2